Ortholog: intraflagellar transport protein 56
KEGG ortholog K19685
Symbol: TTC26, IFT56, DYF13

Diseases
BRENS syndrome (H02547)

Functional classification
KEGG Orthology (KO) > Brite Hierarchies > Protein families: signaling and cellular processes > Cilium and associated proteins
Cilium and associated proteins > Primary cilia and associated proteins > Other primary cilia associated proteins

Genes in model organisms
Homo sapiens (human): IFT56
Mus musculus (house mouse): Ift56
Drosophila melanogaster (fruit fly): Ttc26
Caenorhabditis elegans (nematode): dyf-13
Rattus norvegicus (rat): Ift56
Danio rerio (zebrafish): ift56

References
Follit JA et al. Characterization of mouse IFT complex B. Cell Motil Cytoskeleton 66:457-68 (2009) doi:10.1002/cm.20346
